SynGO synapse annotation of unc-76
Organism: Caenorhabditis elegans
Type: Gene Ontology causal activity model
Rationale: As a motor adapter, FEZ1 functions to link syntaxin-1 to the Kinesin-1 motor. Loss of FEZ1 (UNC-76) in C. elegans led to the abnormal of syntaxin-1 along neurons axons which is different from its usual distribution along axonal plasma membranes. Expression of the FEZ1/UNC-76 phospho-mutant also resulted in the same phenotype. In a subsequent paper (Butkevich et al., 2016; PMID 27247180), loss of FEZ1 function either in the unc-76 mutant or loss of the activating kinase PAR-1/MARK was further shown to lead to loss of presynaptic specialisations. These data highlight a role of FEZ1 in establishing presynaptic specialisations via transporting presynaptic components.. Experimental description: Legend to Fig. 4. "Mutation of FEZ1 (unc-76) affects trafficking of syntaxin (UNC-64) in ventral nerve cords of C. elegans." 3/2/2017 Pim: -Uniprot lists 10(!) unreviewed sequences for C.elegans FAZ1. I selected the accession with the MW as close to the human FEZ1 protein as posible.
Gene products: unc-76

Annotated activities:
1. activity of unc-76 [confocal microscopy, direct assay, knockout, over expression analysis: PMID 22451907]
   part of: anterograde axonal protein transport [PMID 22451907]